Relations of Homo sapiens SCN5A in HumanCyc, through Pathway Commons
These relations were computed from reaction records, so a cited paper may support only one of the underlying steps.

SCN5A catalyses a step that follows the step catalysed by ATP1A1 [PMID 1309946, 1325650, 2430951, 2477373, 2559024, 2838329 and 51 more]; ATP1A2 [PMID 1309946, 1325650, 2430951, 2477373, 2559024, 2838329 and 51 more]; ATP1A3 [PMID 1309946, 1325650, 2430951, 2477373, 2559024, 2838329 and 51 more]; ATP1A4 [PMID 1309946, 1325650, 2430951, 2477373, 2559024, 2838329 and 51 more]; ATP1B1 [PMID 1309946, 1325650, 2430951, 2477373, 2559024, 2838329 and 51 more]; ATP1B2 [PMID 1309946, 1325650, 2430951, 2477373, 2559024, 2838329 and 51 more]; ATP1B3 [PMID 1309946, 1325650, 2430951, 2477373, 2559024, 2838329 and 51 more]; FXYD2 [PMID 1309946, 1325650, 2430951, 2477373, 2559024, 2838329 and 51 more]; NKAIN1; NKAIN2; NKAIN3; NKAIN4; SLC24A2; SLC24A3; SLC24A4; SLC24A5; SLC8A1; SLC8A2.
SCN5A catalyses a step that precedes the step catalysed by ATP1A1 [PMID 1309946, 1325650, 2430951, 2477373, 2559024, 2838329 and 51 more]; ATP1A2 [PMID 1309946, 1325650, 2430951, 2477373, 2559024, 2838329 and 51 more]; ATP1A3 [PMID 1309946, 1325650, 2430951, 2477373, 2559024, 2838329 and 51 more]; ATP1A4 [PMID 1309946, 1325650, 2430951, 2477373, 2559024, 2838329 and 51 more]; ATP1B1 [PMID 1309946, 1325650, 2430951, 2477373, 2559024, 2838329 and 51 more]; ATP1B2 [PMID 1309946, 1325650, 2430951, 2477373, 2559024, 2838329 and 51 more]; ATP1B3 [PMID 1309946, 1325650, 2430951, 2477373, 2559024, 2838329 and 51 more]; FXYD2 [PMID 1309946, 1325650, 2430951, 2477373, 2559024, 2838329 and 51 more]; NKAIN1; NKAIN2; NKAIN3; NKAIN4; SLC24A2; SLC24A3; SLC24A4; SLC24A5 [PMID 1309946, 1325650, 7720699, 8626462, 8987816, 9037075 and 41 more]; SLC8A1; SLC8A2.
SCN5A controls transport of the chemical sodium(1+) [PMID 1309946, 1325650, 7720699, 8626462, 8987816, 9037075 and 38 more].